HERP1/HEY2-NCOR-SIN3A complex

Organism: Homo sapiens

Subunits
Histone deacetylase 1 (HDAC1, UniProt Q13547), EC 3.5.1.98. Responsible for the deacetylation of lysine residues on the N-terminal part of the core histones (H2A, H2B, H3 and H4). Histone deacetylation gives a tag for epigenetic repression and plays an important role in transcriptional regulation, cell cycle progression and developmental events. Histone deacetylases act via the formation of large multiprotein complexes. Deacetylates SP proteins, SP1 and SP3, and regulates their function. Component of the BRG1-RB1-HDAC1 complex, which negatively regulates the CREST-mediated transcription in resting neurons. Upon calcium stimulation, HDAC1 is released from the complex and CREBBP is recruited, which facilitates transcriptional activation. Deacetylates TSHZ3 and regulates its transcriptional repressor activity. Deacetylates 'Lys-310' in RELA and thereby inhibits the transcriptional activity of NF-kappa-B. Deacetylates NR1D2 and abrogates the effect of KAT5-mediated relieving of NR1D2 transcription repression activity. Component of a RCOR/GFI/KDM1A/HDAC complex that suppresses, via histone deacetylase (HDAC) recruitment, a number of genes implicated in multilineage blood cell development. Involved in CIART-mediated transcriptional repression of the circadian transcriptional activator: CLOCK-ARNTL/BMAL1 heterodimer. Required for the transcriptional repression of circadian target genes, such as PER1, mediated by the large PER complex or CRY1 through histone deacetylation.
Hairy/enhancer-of-split related with YRPW motif protein 2 (HEY2, UniProt Q9UBP5). Downstream effector of Notch signaling which may be required for cardiovascular development. Transcriptional repressor which binds preferentially to the canonical E box sequence 5'-CACGTG-3'. Represses transcription by the cardiac transcriptional activators GATA4 and GATA6.
Nuclear receptor corepressor 2 (NCOR2, UniProt Q9Y618). Mediates the transcriptional repression activity of some nuclear receptors by promoting chromatin condensation, thus preventing access of the basal transcription. Isoform 1 and isoform 5 have different affinities for different nuclear receptors
Paired amphipathic helix protein Sin3a (SIN3A, UniProt Q96ST3). Acts as a transcriptional repressor. Corepressor for REST. Interacts with MXI1 to repress MYC responsive genes and antagonize MYC oncogenic activities. Also interacts with MXD1-MAX heterodimers to repress transcription by tethering SIN3A to DNA. Acts cooperatively with OGT to repress transcription in parallel with histone deacetylation. Involved in he control of the circadian rhythms. Required for the transcriptional repression of circadian target genes, such as PER1, mediated by the large PER complex through histone deacetylation.